Pin1: innate immunity interactions
Curated in InnateDB. Organism: Mus musculus.

- Pin1 physically associates with Gsk3b (physical association). anti bait coimmunoprecipitation, brain, PMID 22184106